superpathway of steroid hormone biosynthesis (MetaCyc pathway; reactions matched in BKMS-react)

- no enzyme assigned: pregnenolone = pregnenolone
   note: natural substrates
   ids: MetaCyc TRANS-RXN-421
Gene names in square brackets are Swiss-Prot proteins with that EC number.